MNXR137041: NarA

Reaction: nitrite (MNXM107) + ubiquinone-8 (MNXM1368798) + H2O (WATER) = ubiquinol-8 (MNXM191) + nitrate (MNXM732398)
Mass and charge balanced.
Compounds:
- nitrite (MNXM107; chebi:16301), NO2, charge -1, SMILES O=N[O-]
- ubiquinone-8 (MNXM1368798; chebi:61683), C49H74O4, charge 0, SMILES COC1=C(OC)C(=O)C(C/C=C(\C)CC/C=C(\C)CC/C=C(\C)CC/C=C(\C)CC/C=C(\C)CC/C=C(\C)CC/C=C(\C)CCC=C(C)C)=C(C)C1=O
- H2O (WATER; mnx:WATER), H2O, charge 0, SMILES [H]O[H]
- ubiquinol-8 (MNXM191; chebi:61682), C49H76O4, charge 0, SMILES COC1=C(O)C(C)=C(C/C=C(\C)CC/C=C(\C)CC/C=C(\C)CC/C=C(\C)CC/C=C(\C)CC/C=C(\C)CC/C=C(\C)CCC=C(C)C)C(O)=C1OC
- nitrate (MNXM732398; chebi:17632), NO3, charge -1, SMILES O=[N+]([O-])[O-]
EC numbers: 1.7.5.1 (nitrate reductase (quinone)); 1.7.99.4 (Transferred entry: 1.7.1.1, 1.7.1.2, 1.7.1.3, 1.7.5.1, 1.7.7.2 and 1.9.6.1)

The same reaction in each source database:
- ModelSEED rxn12498 (NarA; NarGHI; NarZ; RXN-11236.c.metaexp.CPD-9956_UBIQUINONE-8; dissimilatory nitrate reductase; nitrate reductase; nitrate reductase (quinone); nitrate reductase A; nitrate reductase Z; nitrite:quinone oxidoreductase; quinol-nitrate oxidoreductase; quinol/nitrate oxidoreductase; quinol:nitrate oxidoreductase): H+ + Nitrate + Ubiquinol-8 = H2O + Nitrite + Ubiquinone-8
- ModelSEED rxn37454 (RXN0-6369.p.metaexp.CPD-9956_UBIQUINONE-8; NarA; NarGHI; NarZ; dissimilatory nitrate reductase; nitrate reductase; nitrate reductase (quinone); nitrate reductase A; nitrate reductase Z; nitrite:quinone oxidoreductase; quinol-nitrate oxidoreductase; quinol/nitrate oxidoreductase; quinol:nitrate oxidoreductase): H+ + Nitrate + Ubiquinol-8 = H2O + Nitrite + Ubiquinone-8
